Riboflavin biosynthesis protein PYRD (Riboflavin biosynthesis protein PYRD, chloroplastic, PYRD, UniProt Q8GWP5)

Organism: Arabidopsis thaliana
Cofactors: Zinc (II) ion
EC: 3.5.4.26

Reactions catalysed:
2,5-Diamino-6-(5-phospho-D-ribosylamino)pyrimidin-4(3H)-one + Water => 5-Amino-6-(5'-phosphoribosylamino)uracil + Ammonia

Function:
Monofunctional pyrimidine deaminase involved in the riboflavin biosynthesis pathway. Has also a reductase domain that lacks catalytically essential substrate-binding residues.